trimethyllead acetate
Homo sapiens, Comparative Toxicogenomics Database, MeSH C071302

Trimethyllead acetate binds to protein:
- FCGR3 (PMID 10666595)
